A biosynthetic gene cluster
Organism: Sorangium cellulosum (NCBI taxon 56)
Biosynthetic class: NRPS, Type I; PKS
Locus: GU063811.1
Annotation: completeness unknown, quality questionable.

Genes, in cluster order
epoA (ADB12488.1; 1421 aa, + strand): EpoA. predicted role: biosynthetic; domain order PKS_KS(Hybrid-KS) - PKS_AT - PKS_ER - PKS_PP
epoB (ADB12489.1; 1410 aa, + strand): EpoB. predicted role: biosynthetic; domain order Heterocyclization - AMP-binding - PCP
epoC (ADB12490.1; 1832 aa, + strand): EpoC. predicted role: biosynthetic; domain order PKS_KS(Hybrid-KS) - PKS_AT - PKS_DH - PKS_KR - PKS_PP
epoD (ADB12491.1; 7257 aa, + strand): EpoD. predicted role: biosynthetic; domain order PKS_KS(Hybrid-KS) - PKS_AT - PKS_KR - PKS_PP - PKS_KS(Hybrid-KS) - PKS_AT - PKS_KR - ACP - PKS_KS(Hybrid-KS) - PKS_AT - PKS_DH - PKS_ER - PKS_KR - PKS_PP - PKS_KS(Modular-KS) - PKS_AT - PKS_DH - PKS_ER - PKS_KR - PKS_PP
epoE (ADB12492.1; 3798 aa, + strand): EpoE. predicted role: biosynthetic; domain order PKS_KS(Hybrid-KS) - PKS_AT - PKS_KR - ACP - PKS_KS(Hybrid-KS) - PKS_AT - PKS_DH - cMT - PKS_KR - PKS_PP
epoF (ADB12493.1; 2439 aa, + strand): EpoF. predicted role: biosynthetic; domain order PKS_KS(Hybrid-KS) - PKS_AT - PKS_DH - PKS_ER - PKS_KR - PKS_PP - Thioesterase
epoK (ADB12494.1; 419 aa, + strand): EpoK. predicted role: biosynthetic, additional; domains p450
ADB12495.1 (179 aa, + strand): hypothetical protein
ADB12496.1 (185 aa, + strand): hypothetical protein
ADB12497.1 (284 aa, - strand): hypothetical protein
ADB12498.1 (155 aa, - strand): hypothetical protein
ADB12499.1 (149 aa, + strand): hypothetical protein
ADB12500.1 (305 aa, + strand): cation efflux protein
ADB12501.1 (132 aa, + strand): type I restriction-modification system endonuclease
ADB12502.1 (216 aa, + strand): hypothetical protein
ADB12503.1 (1039 aa, + strand): putative iron-sulfur binding oxidoreductase
ADB12504.1 (453 aa, + strand): NrfD family oxidoreductase
ADB12505.1 (178 aa, + strand): hypothetical protein
ADB12506.1 (208 aa, + strand): hypothetical protein
ADB12507.1 (393 aa, + strand): hypothetical protein
ADB12508.1 (122 aa, + strand): hypothetical protein
ADB12509.1 (317 aa, + strand): hypothetical protein
COII (ADB12510.1; 387 aa, + strand): cytochrome c oxidase subunit II
COI (ADB12511.1; 248 aa, + strand): cytochrome c oxidase subunit I

References: PMID 10662695

This cluster makes epothilone (MIBiG BGC0000990).

Compounds
epothilone: C27H41NO6S, 507.2655 Da; SMILES C[C@H]1CCC[C@@]2([C@@H](O2)C[C@H](OC(=O)C[C@@H](C(C(=O)[C@@H]([C@H]1O)C)(C)C)O)/C(=C/C3=CSC(=N3)C)/C)C; database ids pubchem:448013